Cyclic AMP (part 3 of 5)
Homo sapiens, Comparative Toxicogenomics Database, MeSH D000242

- N-(adamtan-1-yl)-1-pentyl-1H-indole-3-carboxamide inhibits the reaction [[3-(2-hydroxy-4-(1,1-dimethylheptyl)phenyl)-4-(3-hydroxypropyl)cyclohexanol binds to and results in increased activity of CNR2 protein] inhibits the reaction [Colforsin results in increased chemical synthesis of Cyclic AMP]] (PMID 27429655)
- napht-1-yl 1-(5-fluoropentyl)-1H-indole-3-carboxylate inhibits the reaction [[3-(2-hydroxy-4-(1,1-dimethylheptyl)phenyl)-4-(3-hydroxypropyl)cyclohexanol binds to and results in increased activity of CNR2 protein] inhibits the reaction [Colforsin results in increased chemical synthesis of Cyclic AMP]] (PMID 27429655)
- Pertussis Toxin inhibits the reaction [[3-(2-hydroxy-4-(1,1-dimethylheptyl)phenyl)-4-(3-hydroxypropyl)cyclohexanol binds to and results in increased activity of CNR2 protein] inhibits the reaction [Colforsin results in increased abundance of Cyclic AMP]] (PMID 17558435)
- Pertussis Toxin inhibits the reaction [[virodhamine binds to and results in increased activity of CNR2 protein] inhibits the reaction [Colforsin results in increased abundance of Cyclic AMP]] (PMID 17558435)
- SR 144528 inhibits the reaction [[3-(2-hydroxy-4-(1,1-dimethylheptyl)phenyl)-4-(3-hydroxypropyl)cyclohexanol binds to and results in increased activity of CNR2 protein] inhibits the reaction [Colforsin results in increased abundance of Cyclic AMP]] (PMID 17558435)
- SR 144528 inhibits the reaction [[virodhamine binds to and results in increased activity of CNR2 protein] inhibits the reaction [Colforsin results in increased abundance of Cyclic AMP]] (PMID 17558435)
- THJ-2201 inhibits the reaction [[3-(2-hydroxy-4-(1,1-dimethylheptyl)phenyl)-4-(3-hydroxypropyl)cyclohexanol binds to and results in increased activity of CNR2 protein] inhibits the reaction [Colforsin results in increased chemical synthesis of Cyclic AMP]] (PMID 27429655)
- [virodhamine binds to and results in increased activity of CNR2 protein] inhibits the reaction [Colforsin results in increased abundance of Cyclic AMP] (PMID 17558435)
- XLR-11 analog inhibits the reaction [[3-(2-hydroxy-4-(1,1-dimethylheptyl)phenyl)-4-(3-hydroxypropyl)cyclohexanol binds to and results in increased activity of CNR2 protein] inhibits the reaction [Colforsin results in increased chemical synthesis of Cyclic AMP]] (PMID 27429655)
- XLR-11 inhibits the reaction [[3-(2-hydroxy-4-(1,1-dimethylheptyl)phenyl)-4-(3-hydroxypropyl)cyclohexanol binds to and results in increased activity of CNR2 protein] inhibits the reaction [Colforsin results in increased chemical synthesis of Cyclic AMP]] (PMID 27429655)
- CREBBP protein promotes the reaction [Cyclic AMP results in increased activity of ESR1 protein] (PMID 20360387)
- [CRHR1 protein binds to and results in increased activity of CRH protein] which results in increased abundance of Cyclic AMP (PMID 20702571)
- Progesterone promotes the reaction [[CRHR1 protein binds to and results in increased activity of CRH protein] which results in increased abundance of Cyclic AMP] (PMID 20702571)
- [Terbutaline results in increased abundance of Cyclic AMP] which results in increased expression of CXCL8 protein (PMID 9258252)
- N-(2-(4-bromocinnamylamino)ethyl)-5-isoquinolinesulfonamide inhibits the reaction [Cyclic AMP results in increased expression of CYP11B1 mRNA] (PMID 22172629)
- [acetyl methyl tetramethyl tetralin co-treated with Cyclic AMP] results in decreased activity of CYP17A1 protein (PMID 23084589)
- [acetyl methyl tetramethyl tetralin co-treated with Cyclic AMP] results in increased activity of CYP17A1 protein (PMID 23084589)
- [galaxolide co-treated with Cyclic AMP] results in decreased activity of CYP17A1 protein (PMID 23084589)
- [galaxolide co-treated with Cyclic AMP] results in increased activity of CYP17A1 protein (PMID 23084589)
- Cannabidiol inhibits the reaction [[Medroxyprogesterone Acetate co-treated with Cyclic AMP] results in increased expression of CYP19A1 mRNA] (PMID 31953017)
- Dronabinol inhibits the reaction [[Medroxyprogesterone Acetate co-treated with Cyclic AMP] results in increased expression of CYP19A1 mRNA] (PMID 31953017)
- [Medroxyprogesterone Acetate co-treated with Cyclic AMP] results in increased expression of CYP19A1 mRNA (PMID 31953017)
- 2-methyl-2H-pyrazole-3-carboxylic acid (2-methyl-4-o-tolylazophenyl)amide inhibits the reaction [[IFNG protein co-treated with [Medroxyprogesterone Acetate co-treated with Cyclic AMP]] results in increased expression of CYP1A1 mRNA] (PMID 32781018)
- 2-methyl-2H-pyrazole-3-carboxylic acid (2-methyl-4-o-tolylazophenyl)amide inhibits the reaction [[Kynurenine co-treated with [Medroxyprogesterone Acetate co-treated with Cyclic AMP]] results in increased expression of CYP1A1 mRNA] (PMID 32781018)
- 2-methyl-2H-pyrazole-3-carboxylic acid (2-methyl-4-o-tolylazophenyl)amide inhibits the reaction [[Tryptophan co-treated with [Medroxyprogesterone Acetate co-treated with Cyclic AMP]] results in increased expression of CYP1A1 mRNA] (PMID 32781018)
- [IFNG protein co-treated with [Medroxyprogesterone Acetate co-treated with Cyclic AMP]] results in increased expression of CYP1A1 mRNA (PMID 32781018)
- [Kynurenine co-treated with [Medroxyprogesterone Acetate co-treated with Cyclic AMP]] results in increased expression of CYP1A1 mRNA (PMID 32781018)
- [Tryptophan co-treated with [Medroxyprogesterone Acetate co-treated with Cyclic AMP]] results in increased expression of CYP1A1 mRNA (PMID 32781018)
- 2-methyl-2H-pyrazole-3-carboxylic acid (2-methyl-4-o-tolylazophenyl)amide inhibits the reaction [[IFNG protein co-treated with [Medroxyprogesterone Acetate co-treated with Cyclic AMP]] results in increased expression of CYP1B1 mRNA] (PMID 32781018)
- 2-methyl-2H-pyrazole-3-carboxylic acid (2-methyl-4-o-tolylazophenyl)amide inhibits the reaction [[Kynurenine co-treated with [Medroxyprogesterone Acetate co-treated with Cyclic AMP]] results in increased expression of CYP1B1 mRNA] (PMID 32781018)
- 2-methyl-2H-pyrazole-3-carboxylic acid (2-methyl-4-o-tolylazophenyl)amide inhibits the reaction [[Tryptophan co-treated with [Medroxyprogesterone Acetate co-treated with Cyclic AMP]] results in increased expression of CYP1B1 mRNA] (PMID 32781018)
- [IFNG protein co-treated with [Medroxyprogesterone Acetate co-treated with Cyclic AMP]] results in increased expression of CYP1B1 mRNA (PMID 32781018)
- [Kynurenine co-treated with [Medroxyprogesterone Acetate co-treated with Cyclic AMP]] results in increased expression of CYP1B1 mRNA (PMID 32781018)
- [Tryptophan co-treated with [Medroxyprogesterone Acetate co-treated with Cyclic AMP]] results in increased expression of CYP1B1 mRNA (PMID 32781018)
- Cyclic AMP inhibits the reaction [DISC1 protein binds to PDE4B protein] (PMID 16293762)
- DKK1 protein affects the susceptibility to Cyclic AMP (PMID 21546446)
- A 86929 promotes the reaction [DRD1 protein results in increased chemical synthesis of Cyclic AMP] (PMID 8558425)
- epigallocatechin gallate inhibits the reaction [[Quinpirole binds to and results in increased activity of DRD2 protein] inhibits the reaction [Colforsin results in increased abundance of Cyclic AMP]] (PMID 17958328)
- [Quinpirole binds to and results in increased activity of DRD2 protein] inhibits the reaction [Colforsin results in increased abundance of Cyclic AMP] (PMID 17958328)
- Cadmium inhibits the reaction [[Medroxyprogesterone Acetate co-treated with Cyclic AMP] results in increased expression of ESR1 mRNA] (PMID 39892737)
- [Medroxyprogesterone Acetate co-treated with Cyclic AMP] results in increased expression of ESR1 mRNA (PMID 39892737)
- N-(2-(4-bromocinnamylamino)ethyl)-5-isoquinolinesulfonamide inhibits the reaction [Cyclic AMP results in increased activity of ESR1 protein] (PMID 20360387)
- Cyclic AMP promotes the reaction [F2RL1 protein results in increased transport of Chlorides] (PMID 11804840)
- [Etoposide co-treated with Cyclic AMP] results in increased expression of FOS mRNA (PMID 10711420)
- Cadmium inhibits the reaction [[Medroxyprogesterone Acetate co-treated with Cyclic AMP] results in increased expression of FOXO1 mRNA] (PMID 39892737)
- Cannabidiol inhibits the reaction [[Medroxyprogesterone Acetate co-treated with Cyclic AMP] results in increased expression of FOXO1 mRNA] (PMID 31953017)
- [Medroxyprogesterone Acetate co-treated with Cyclic AMP] results in increased expression of FOXO1 mRNA (PMID 31953017, 39892737)
- Benzo(a)pyrene inhibits the reaction [[FSHB protein results in increased activity of FSHR protein] which results in increased abundance of Cyclic AMP] (PMID 26895433)
- DDT promotes the reaction [[FSHB protein results in increased activity of FSHR protein] which results in increased abundance of Cyclic AMP] (PMID 26895433)
- Dichlorodiphenyl Dichloroethylene promotes the reaction [[FSHB protein results in increased activity of FSHR protein] which results in increased abundance of Cyclic AMP] (PMID 26895433)
- [FSHB protein co-treated with Testosterone] results in increased chemical synthesis of Cyclic AMP (PMID 18535249)
- [FSHB protein results in increased activity of FSHR protein] which results in increased abundance of Cyclic AMP (PMID 26895433)
- o,p'-DDT promotes the reaction [[FSHB protein results in increased activity of FSHR protein] which results in increased abundance of Cyclic AMP] (PMID 26895433)
- [GCG protein binds to and results in increased activity of GLP1R protein] which results in increased chemical synthesis of Cyclic AMP (PMID 25191754)
- [[GCG protein binds to and results in increased activity of GLP1R protein] which results in increased chemical synthesis of Cyclic AMP] promotes the reaction [GRK2 protein binds to GLP1R protein] (PMID 25191754)
- 3,9-bis((ethylthio)methyl)-K-252a inhibits the reaction [[GDNF protein co-treated with Cyclic AMP] results in increased susceptibility to 1-Methyl-4-phenylpyridinium] (PMID 19647008)
- [GDNF protein co-treated with Cyclic AMP] results in decreased susceptibility to 1-Methyl-4-phenyl-1,2,3,6-tetrahydropyridine (PMID 19647008)
- [GDNF protein co-treated with Cyclic AMP] results in increased susceptibility to 1-Methyl-4-phenylpyridinium (PMID 19647008)
- Mazindol inhibits the reaction [[GDNF protein co-treated with Cyclic AMP] results in increased susceptibility to 1-Methyl-4-phenylpyridinium] (PMID 19647008)
- vanoxerine inhibits the reaction [[GDNF protein co-treated with Cyclic AMP] results in increased susceptibility to 1-Methyl-4-phenylpyridinium] (PMID 19647008)
- [GH-RH(1-29), desaminotyrosyl(1)-ornithyl(12,21)-alpha-aminobutryic acid(15)-norleucyl(27)-aspartyl(28)-agmatine(29)- binds to and results in increased activity of GHRH protein] which results in increased abundance of Cyclic AMP (PMID 22308467)
- [GIP protein binds to and results in increased activity of GIPR protein] which results in increased chemical synthesis of Cyclic AMP (PMID 25191754)
- [[GNAL protein results in increased susceptibility to citronellal] which results in increased activity of OR6E1 protein] which results in increased abundance of Cyclic AMP (PMID 15598656)
- GNAS protein promotes the reaction [[cicaprost results in increased activity of PTGIR protein] which results in increased abundance of Cyclic AMP] (PMID 11895442)
- [[GNAS protein results in increased susceptibility to citronellal] which results in increased activity of OR6E1 protein] which results in increased abundance of Cyclic AMP (PMID 15598656)
- [Chenodeoxycholic Acid binds to and results in increased activity of GPBAR1 protein] which results in increased abundance of Cyclic AMP (PMID 17963371)
- [Colforsin binds to and results in increased activity of GPBAR1 protein] which results in increased abundance of Cyclic AMP (PMID 17963371)
- [Lithocholic Acid binds to and results in increased activity of GPBAR1 protein] which results in increased abundance of Cyclic AMP (PMID 17963371)
- [3-Hydroxybutyric Acid results in increased activity of HCAR2 protein] inhibits the reaction [Colforsin results in increased abundance of Cyclic AMP] (PMID 19223991)
- HCAR2 protein results in decreased abundance of Cyclic AMP (PMID 20655299)
- [Niacin results in increased activity of HCAR2 protein] inhibits the reaction [Colforsin results in increased abundance of Cyclic AMP] (PMID 19223991)
- [Nicotinic Acids binds to and results in increased activity of HCAR2 protein] inhibits the reaction [Colforsin results in increased abundance of Cyclic AMP] (PMID 17124637)
- Pertussis Toxin inhibits the reaction [[Nicotinic Acids binds to and results in increased activity of HCAR2 protein] inhibits the reaction [Colforsin results in increased abundance of Cyclic AMP]] (PMID 17124637)
- HCAR3 protein results in decreased abundance of Cyclic AMP (PMID 19237584)
- 1-Methyl-3-isobutylxanthine inhibits the reaction [HRH1 protein promotes the reaction [Histamine results in decreased abundance of Cyclic AMP]] (PMID 2419744)
- HRH1 protein promotes the reaction [Histamine results in decreased abundance of Cyclic AMP] (PMID 2419744)
- Triprolidine inhibits the reaction [HRH1 protein promotes the reaction [Histamine results in decreased abundance of Cyclic AMP]] (PMID 2419744)
- Burimamide inhibits the reaction [[Cyclic AMP binds to and results in decreased activity of HRH2 protein] which results in decreased abundance of Cimetidine] (PMID 9681472)
- Burimamide inhibits the reaction [[Cyclic AMP binds to and results in increased activity of HRH2 protein] which results in increased abundance of Histamine] (PMID 9681472)
- [Cimetidine binds to and results in decreased activity of HRH2 protein] which results in decreased abundance of Cyclic AMP (PMID 9681472)
- Cyclic AMP promotes the reaction [[Histamine results in increased activity of HRH2 protein] which results in decreased expression of IL12A protein] (PMID 15843518)
- Cyclic AMP promotes the reaction [[Histamine results in increased activity of HRH2 protein] which results in decreased expression of IL12B protein] (PMID 15843518)
- [Dimaprit binds to and results in increased activity of HRH2 protein] which results in increased abundance of Cyclic AMP (PMID 9187264)
- Dimaprit inhibits the reaction [HRH2 protein promotes the reaction [Colforsin results in increased abundance of Cyclic AMP]] (PMID 9187264)
- Dimaprit inhibits the reaction [HRH2 protein promotes the reaction [Dinoprostone results in increased abundance of Cyclic AMP]] (PMID 9187264)
- [Histamine binds to and results in increased activity of HRH2 protein] which results in increased abundance of Cyclic AMP (PMID 9187264, 9681472)
- HRH2 protein promotes the reaction [Colforsin results in increased abundance of Cyclic AMP] (PMID 9187264)
- HRH2 protein promotes the reaction [Dinoprostone results in increased abundance of Cyclic AMP] (PMID 9187264)
- HRH2 protein results in increased abundance of Cyclic AMP (PMID 9681472)
- Arachidonic Acid metabolite inhibits the reaction [HTR1A protein inhibits the reaction [Colforsin results in increased abundance of Cyclic AMP]] (PMID 11356925)
- HTR1A protein inhibits the reaction [Colforsin results in increased abundance of Cyclic AMP] (PMID 11356925)
- [JB-788 binds to and results in increased activity of HTR1A protein] inhibits the reaction [Colforsin results in increased abundance of Cyclic AMP] (PMID 20580787)
- Melitten inhibits the reaction [HTR1A protein inhibits the reaction [Colforsin results in increased abundance of Cyclic AMP]] (PMID 11356925)
- HTR1B affects the reaction [almotriptan inhibits the reaction [Colforsin results in increased abundance of Cyclic AMP]] (PMID 11134654)
- [3,N-dimethyl-N-(1-methyl-3-(4-methylpiperidin-1-yl)propyl)benzenesulfonamide binds to and results in decreased activity of HTR7 protein] inhibits the reaction [5-carboxamidotryptamine results in increased abundance of Cyclic AMP] (PMID 14578406)
- [5-carboxamidotryptamine binds to and results in increased activity of HTR7 protein] which results in increased abundance of Cyclic AMP (PMID 14578406)
- [5-Methoxytryptamine binds to and results in increased activity of HTR7 protein] which results in increased abundance of Cyclic AMP (PMID 14578406)
- [Bromocriptine binds to and results in decreased activity of HTR7 protein] inhibits the reaction [Colforsin results in increased abundance of Cyclic AMP] (PMID 19509219)
- [Clozapine binds to and results in decreased activity of HTR7 protein] inhibits the reaction [5-carboxamidotryptamine results in increased abundance of Cyclic AMP] (PMID 14578406)
- HTR7 results in increased abundance of Cyclic AMP (PMID 10720076)
- [Ketanserin binds to and results in decreased activity of HTR7 protein] inhibits the reaction [5-carboxamidotryptamine results in increased abundance of Cyclic AMP] (PMID 14578406)
- [Lisuride binds to and results in decreased activity of HTR7 protein] inhibits the reaction [Colforsin results in increased abundance of Cyclic AMP] (PMID 19509219)
- [mesulergine binds to and results in decreased activity of HTR7 protein] inhibits the reaction [5-carboxamidotryptamine results in increased abundance of Cyclic AMP] (PMID 14578406)
- [Metergoline binds to and results in decreased activity of HTR7 protein] inhibits the reaction [5-carboxamidotryptamine results in increased abundance of Cyclic AMP] (PMID 14578406)
- [Metergoline binds to and results in decreased activity of HTR7 protein] inhibits the reaction [Colforsin results in increased abundance of Cyclic AMP] (PMID 19509219)
- [Methiothepin binds to and results in decreased activity of HTR7 protein] inhibits the reaction [Colforsin results in increased abundance of Cyclic AMP] (PMID 19509219)
- [Methiothepin binds to and results in decreased activity of HTR7 protein] which results in decreased abundance of Cyclic AMP (PMID 14578406)
- [Methoxydimethyltryptamines binds to and results in increased activity of HTR7 protein] which results in increased abundance of Cyclic AMP (PMID 14578406)
- [Mianserin binds to and results in decreased activity of HTR7 protein] inhibits the reaction [5-carboxamidotryptamine results in increased abundance of Cyclic AMP] (PMID 14578406)
- [Paliperidone Palmitate binds to and results in decreased activity of HTR7 protein] inhibits the reaction [Colforsin results in increased abundance of Cyclic AMP] (PMID 19509219)
- [Risperidone binds to and results in decreased activity of HTR7 protein] inhibits the reaction [Colforsin results in increased abundance of Cyclic AMP] (PMID 19509219)
- [Ritanserin binds to and results in decreased activity of HTR7 protein] inhibits the reaction [5-carboxamidotryptamine results in increased abundance of Cyclic AMP] (PMID 14578406)
- [Serotonin binds to and results in increased activity of HTR7 protein] which results in increased abundance of Cyclic AMP (PMID 14578406)
- [Spiperone binds to and results in decreased activity of HTR7 protein] inhibits the reaction [5-carboxamidotryptamine results in increased abundance of Cyclic AMP] (PMID 14578406)
- [volinanserin binds to and results in decreased activity of HTR7 protein] inhibits the reaction [5-carboxamidotryptamine results in increased abundance of Cyclic AMP] (PMID 14578406)
- 2-methyl-2H-pyrazole-3-carboxylic acid (2-methyl-4-o-tolylazophenyl)amide inhibits the reaction [[IFNG protein co-treated with [Medroxyprogesterone Acetate co-treated with Cyclic AMP]] results in increased expression of IDO1 mRNA] (PMID 32781018)
- 2-methyl-2H-pyrazole-3-carboxylic acid (2-methyl-4-o-tolylazophenyl)amide inhibits the reaction [[IFNG protein co-treated with [Medroxyprogesterone Acetate co-treated with Cyclic AMP]] results in increased expression of IDO1 protein] (PMID 32781018)
- [IFNG protein co-treated with [Medroxyprogesterone Acetate co-treated with Cyclic AMP]] results in increased expression of IDO1 mRNA (PMID 32781018)
- [IFNG protein co-treated with [Medroxyprogesterone Acetate co-treated with Cyclic AMP]] results in increased expression of IDO1 protein (PMID 32781018)
- 2-methyl-2H-pyrazole-3-carboxylic acid (2-methyl-4-o-tolylazophenyl)amide inhibits the reaction [[IFNG protein co-treated with [Medroxyprogesterone Acetate co-treated with Cyclic AMP]] results in increased abundance of Kynurenine] (PMID 32781018)
- 2-methyl-2H-pyrazole-3-carboxylic acid (2-methyl-4-o-tolylazophenyl)amide inhibits the reaction [[IFNG protein co-treated with [Medroxyprogesterone Acetate co-treated with Cyclic AMP]] results in increased expression of TDO2 mRNA] (PMID 32781018)
- 2-methyl-2H-pyrazole-3-carboxylic acid (2-methyl-4-o-tolylazophenyl)amide inhibits the reaction [IFNG protein promotes the reaction [[Medroxyprogesterone Acetate co-treated with Cyclic AMP] results in increased expression of IGFBP1 mRNA]] (PMID 32781018)
- 2-methyl-2H-pyrazole-3-carboxylic acid (2-methyl-4-o-tolylazophenyl)amide inhibits the reaction [IFNG protein promotes the reaction [[Medroxyprogesterone Acetate co-treated with Cyclic AMP] results in increased expression of PRL mRNA]] (PMID 32781018)
- [IFNG protein co-treated with [Medroxyprogesterone Acetate co-treated with Cyclic AMP]] results in increased abundance of Kynurenine (PMID 32781018)
- [IFNG protein co-treated with [Medroxyprogesterone Acetate co-treated with Cyclic AMP]] results in increased expression of TDO2 mRNA (PMID 32781018)
- IFNG protein promotes the reaction [[Medroxyprogesterone Acetate co-treated with Cyclic AMP] results in increased expression of IGFBP1 mRNA] (PMID 32781018)
- IFNG protein promotes the reaction [[Medroxyprogesterone Acetate co-treated with Cyclic AMP] results in increased expression of PRL mRNA] (PMID 32781018)
- IFNG protein promotes the reaction [Tryptophan promotes the reaction [[Medroxyprogesterone Acetate co-treated with Cyclic AMP] results in increased expression of IGFBP1 mRNA]] (PMID 32781018)
- IFNG protein promotes the reaction [Tryptophan promotes the reaction [[Medroxyprogesterone Acetate co-treated with Cyclic AMP] results in increased expression of PRL mRNA]] (PMID 32781018)
- 2-hydroxyestradiol promotes the reaction [[Medroxyprogesterone Acetate co-treated with Cyclic AMP] results in increased expression of IGFBP1 mRNA] (PMID 32781018)
- 2-methyl-2H-pyrazole-3-carboxylic acid (2-methyl-4-o-tolylazophenyl)amide inhibits the reaction [Kynurenine promotes the reaction [[Medroxyprogesterone Acetate co-treated with Cyclic AMP] results in increased expression of IGFBP1 mRNA]] (PMID 32781018)
- 2-methyl-2H-pyrazole-3-carboxylic acid (2-methyl-4-o-tolylazophenyl)amide inhibits the reaction [[Medroxyprogesterone Acetate co-treated with Cyclic AMP] results in increased expression of IGFBP1 mRNA] (PMID 32781018)
- 2-methyl-2H-pyrazole-3-carboxylic acid (2-methyl-4-o-tolylazophenyl)amide inhibits the reaction [Tryptophan promotes the reaction [[Medroxyprogesterone Acetate co-treated with Cyclic AMP] results in increased expression of IGFBP1 mRNA]] (PMID 32781018)
- 4-hydroxyestradiol promotes the reaction [[Medroxyprogesterone Acetate co-treated with Cyclic AMP] results in increased expression of IGFBP1 mRNA] (PMID 32781018)
- Cadmium inhibits the reaction [[Medroxyprogesterone Acetate co-treated with Cyclic AMP] results in increased expression of IGFBP1 mRNA] (PMID 39892737)
- Cadmium inhibits the reaction [[Medroxyprogesterone Acetate co-treated with Cyclic AMP] results in increased expression of IGFBP1 protein] (PMID 39892737)
- Cannabidiol inhibits the reaction [[Medroxyprogesterone Acetate co-treated with Cyclic AMP] results in increased expression of IGFBP1 mRNA] (PMID 31953017)
- [Cyclic AMP co-treated with Estradiol co-treated with Progesterone] results in increased expression of IGFBP1 mRNA (PMID 32446389)
- Kynurenine promotes the reaction [[Medroxyprogesterone Acetate co-treated with Cyclic AMP] results in increased expression of IGFBP1 mRNA] (PMID 32781018)
- [Medroxyprogesterone Acetate co-treated with Cyclic AMP] results in increased expression of IGFBP1 mRNA (PMID 31953017, 32781018)
- [Medroxyprogesterone Acetate co-treated with Cyclic AMP] results in increased expression of IGFBP1 protein (PMID 39892737)
- NAD inhibits the reaction [[Medroxyprogesterone Acetate co-treated with Cyclic AMP] results in increased expression of IGFBP1 mRNA] (PMID 32781018)
- Tryptophan promotes the reaction [[Medroxyprogesterone Acetate co-treated with Cyclic AMP] results in increased expression of IGFBP1 mRNA] (PMID 32781018)
- 4-(3-Butoxy-4-methoxybenzyl)-2-imidazolidinone promotes the reaction [IL1B protein results in increased abundance of Cyclic AMP] (PMID 8904084)
